# High-throughput cluster 372
Organism: Saccharomyces cerevisiae S288C
Source: YHTP2008, clusters from affinity purification and mass spectrometry

Subunits:
FAA4
YGL082W